A compound

Properties:
  Formula: C20H39NO2
  Exact mass: 325.2981
  Mol weight: 325.53

Pathways:
  cAMP signaling pathway (map04024)

Name of this compound: Oleoylethanolamide
KEGG compound C20792
Also called: OEA

Cross-references:
  CAS: 111-58-0
  PubChem: 254741259
  PDB-CCD: 5YM[PDBj]
